MNXR155133: Transport of 12S-HHT by Diffusion

Reaction: 12S-HHT [side 1] = 12S-HHT [side 2]
Mass and charge balanced. Transport between compartments.
Compounds:
- 12S-HHT (MNXM728292; biggM:CE1243), C17H26O3, charge 0, SMILES CCCCC=C(O)/C=C/C=C/C/C=C\CCCC(=O)O

The same reaction in each source database:
- BiGG CE1243UPKt (Transport of 12S-HHT by Diffusion): 12S-HHT [cytosol] = 12S-HHT [extracellular]
- BiGG EX_CE1243_e (Exchange of (12S)-12-hydroxyheptadeca-5,8,10-trienoic acid (12S-HHT)): 12S-HHT [model boundary] = 12S-HHT [extracellular]
